Organism: Cytophaga hutchinsonii (strain ATCC 33406 / DSM 1761 / CIP 103989 / NBRC 15051 / NCIMB 9469 / D465)

Sub-pathway: 1-deoxy-D-xylulose 5-phosphate from D-glyceraldehyde 3-phosphate and pyruvate
Step 1 of 1: 1-deoxy-D-xylulose-5-phosphate synthase, gene dxs (CHU_3643), UniProt Q11NY7, EC 2.2.1.7
  D-glyceraldehyde 3-phosphate + pyruvate + H(+) = 1-deoxy-D-xylulose 5-phosphate + CO2 [RHEA:12605]
  Cofactors: Mg(2+), thiamine diphosphate
  Evidence for the pathway: by sequence model

Pathway: 1-deoxy-D-xylulose 5-phosphate biosynthesis (metabolic intermediate biosynthesis) in Cytophaga hutchinsonii (strain ATCC 33406 / DSM 1761 / CIP 103989 / NBRC 15051 / NCIMB 9469 / D465).
